3-nitrotyrosine
Rattus norvegicus, Comparative Toxicogenomics Database, MeSH C002744

Effects on cell and tissue processes:
- [2-amino-1-methyl-6-phenylimidazo(4,5-b)pyridine results in increased detection of oxidative stress] which results in increased abundance of 3-nitrotyrosine, in Colon (PMID 33945839)
- 2-(4-morpholinyl)-8-phenyl-4H-1-benzopyran-4-one inhibits the reaction [[Mevinphos affects nitric oxide metabolic process] which results in increased abundance of 3-nitrotyrosine], in Medulla Oblongata (PMID 24462917)
- HSPD1 protein affects the reaction [[Mevinphos affects nitric oxide metabolic process] which results in increased abundance of 3-nitrotyrosine], in Medulla Oblongata (PMID 17150954)
- [Mevinphos affects nitric oxide metabolic process] which results in increased abundance of 3-nitrotyrosine, in Medulla Oblongata (PMID 17150954, 21390240, 24462917)
- triciribine inhibits the reaction [[Mevinphos affects nitric oxide metabolic process] which results in increased abundance of 3-nitrotyrosine], in Medulla Oblongata (PMID 24462917)
- Wortmannin inhibits the reaction [[Mevinphos affects nitric oxide metabolic process] which results in increased abundance of 3-nitrotyrosine], in Medulla Oblongata (PMID 24462917)
- [Doxorubicin results in increased peptidyl-tyrosine modification] which results in increased abundance of 3-nitrotyrosine, in Myocytes, Cardiac (PMID 31545955)
- epigallocatechin gallate inhibits the reaction [[Ethanol results in increased protein modification process] which results in increased abundance of 3-nitrotyrosine], in Liver (PMID 20020850)
- [Ethanol results in increased protein modification process] which results in increased abundance of 3-nitrotyrosine, in Liver (PMID 20020850)
- [Rotenone affects protein nitrosylation] which results in increased abundance of 3-nitrotyrosine, in Substantia Nigra, Dopaminergic Neurons (PMID 29649621)
- [Cyclophosphamide results in increased protein oxidation] which results in increased abundance of 3-nitrotyrosine, in Testis (PMID 32197949)
- idebenone inhibits the reaction [[Streptozocin results in increased protein oxidation] which results in increased abundance of 3-nitrotyrosine], in Placenta (PMID 34175429)
- [[necrostatin-1 affects the susceptibility to [Oxygen deficiency co-treated with Blood Glucose deficiency]] which results in decreased protein oxidation] which results in decreased abundance of 3-nitrotyrosine, in Intestinal Mucosa (PMID 29605020)
- [[N-(oxo-5,6-dihydrophenanthridin-2-yl)-N,N-dimethylacetamide hydrochloride affects the susceptibility to [Oxygen deficiency co-treated with Blood Glucose deficiency]] which results in decreased protein oxidation] which results in decreased abundance of 3-nitrotyrosine, in Intestinal Mucosa (PMID 29605020)
- N-(oxo-5,6-dihydrophenanthridin-2-yl)-N,N-dimethylacetamide hydrochloride inhibits the reaction [[Potassium Dichromate results in increased protein oxidation] which results in increased abundance of 3-nitrotyrosine], in Kidney (PMID 18331393)
- [Potassium Dichromate results in increased protein oxidation] which results in increased abundance of 3-nitrotyrosine, in Kidney (PMID 18331393)
- sacubitril and valsartan sodium hydrate drug combination inhibits the reaction [[Cyclophosphamide results in increased protein oxidation] which results in increased abundance of 3-nitrotyrosine], in Testis (PMID 32197949)
- [Streptozocin results in increased protein oxidation] which results in increased abundance of 3-nitrotyrosine, in Placenta (PMID 34175429)
- [Trichloroethylene affects protein oxidation] which results in increased abundance of 3-nitrotyrosine, in Substantia Nigra, Dopaminergic Neurons (PMID 33636387)
- Valsartan inhibits the reaction [[Cyclophosphamide results in increased protein oxidation] which results in increased abundance of 3-nitrotyrosine], in Testis (PMID 32197949)
- 4-(((4-carboxybutyl) (2- (5-fluoro-2-((4'-(trifluoromethyl) biphenyl-4-yl)methoxy)phenyl)ethyl) amino)methyl)benzoic acid inhibits the reaction [[Doxorubicin affects reactive nitrogen species metabolic process] which results in increased abundance of 3-nitrotyrosine], in Embryo, Mammalian, Heart, Myoblasts, Cell Line, Intracellular Space (PMID 32652078)
- [beta-N-methylamino-L-alanine affects reactive nitrogen species metabolic process] which results in increased abundance of 3-nitrotyrosine, in Spinal Cord (PMID 30476904)
- [beta-N-methylamino-L-alanine affects reactive nitrogen species metabolic process] which results in increased abundance of 3-nitrotyrosine, in Spinal Cord Ventral Horn (PMID 24918341)
- [Corticosterone affects reactive nitrogen species metabolic process] which results in increased abundance of 3-nitrotyrosine, in Urinary Bladder, Urothelium (PMID 32733244)
- [Cyclophosphamide affects reactive nitrogen species metabolic process] which results in increased abundance of 3-nitrotyrosine, in Urinary Bladder, Urothelium (PMID 32615180)
- [Doxorubicin affects reactive nitrogen species metabolic process] which results in increased abundance of 3-nitrotyrosine, in Embryo, Mammalian, Heart, Myoblasts, Intracellular Space (PMID 32652078)
- [LAMC1 protein modified form co-treated with ANGPT1 protein co-treated with Serine] inhibits the reaction [[beta-N-methylamino-L-alanine affects reactive nitrogen species metabolic process] which results in increased abundance of 3-nitrotyrosine], in Central Nervous System, Microglia (PMID 30476904)
- [LAMC1 protein modified form co-treated with ANGPT1 protein] inhibits the reaction [[beta-N-methylamino-L-alanine affects reactive nitrogen species metabolic process] which results in increased abundance of 3-nitrotyrosine], in Central Nervous System, Microglia (PMID 30476904)
- O-1602 compound inhibits the reaction [[Corticosterone affects reactive nitrogen species metabolic process] which results in increased abundance of 3-nitrotyrosine], in Urinary Bladder, Urothelium (PMID 32733244)
- O-1602 compound inhibits the reaction [[Cyclophosphamide affects reactive nitrogen species metabolic process] which results in increased abundance of 3-nitrotyrosine], in Urinary Bladder, Urothelium (PMID 32615180)
- Serine inhibits the reaction [[beta-N-methylamino-L-alanine affects reactive nitrogen species metabolic process] which results in increased abundance of 3-nitrotyrosine], in Spinal Cord (PMID 30476904)
- [[SOD1 protein mutant form co-treated with beta-N-methylamino-L-alanine] affects reactive nitrogen species metabolic process] which results in increased abundance of 3-nitrotyrosine, in Spinal Cord Ventral Horn (PMID 24918341)
- Melatonin inhibits the reaction [[Tenofovir affects response to nitrosative stress] which results in increased abundance of 3-nitrotyrosine], in Kidney Cortex (PMID 33146023)
- Melatonin inhibits the reaction [[Tenofovir affects response to nitrosative stress] which results in increased abundance of 3-nitrotyrosine], in Kidney Medulla (PMID 33146023)
- [Tenofovir affects response to nitrosative stress] which results in increased abundance of 3-nitrotyrosine, in Kidney Cortex (PMID 33146023)
- [Tenofovir affects response to nitrosative stress] which results in increased abundance of 3-nitrotyrosine, in Kidney Medulla (PMID 33146023)
